TERF2
Organism: Homo sapiens

Complexes listed under this subunit:
TERF2, ACD, TINF2 [PDB; PDB:5xyf]
TERF2 x2, TINF2 x2 [PDB; PDB:3bu8]
TERF2 x2, MCPH1 x2 [PDB; PDB:7c5d]
TERF2 x4, DCLRE1B x4 [PDB; PDB:3bua]
TERF2 x2 [PDB; PDB:1w0u, PDB:1h6p, PDB:3sjm]
TERF1, TERF2, ACD, TINF2, POT1, TERF2IP, RTEL1 [KEGG-MEDICUS]
TIN2 complex: TERF2, ACD, TINF2, POT1 [CORUM, Compleat; PMID 15181449]
TRF2-Rap1 complex II: TERF2, TINF2, POT1, TERF2IP [CORUM, Compleat; PMID 15316005]
TRF-Rap1 complex I, 2MD: TNKS, TERF1, TERF2, TINF2, POT1, TERF2IP [CORUM, Compleat; PMID 15316005]
SLX4-TERF2 complex: TERF2 x2, SLX4 x2 [ComplexPortal, PDB; PMID 24012755, 14755292, 26774283; PDB:4m7c]
TRF2-Rap1 complex III: TERF2 x3, TERF2IP x3 [CORUM, Compleat, PDB, hu.MAP2; PMID 15316005; PDB:3k6g, PDB:4rqi]
Shelterin complex: TERF1 x2, TERF2 x2, ACD, TINF2, POT1, TERF2IP [CORUM, Compleat, ComplexPortal, KEGG-MEDICUS, SIGNOR, hu.MAP2; PMID 20125188, 21852327, 21346783, 15181449, 23299958, 14755292, 22965356, 15383534; PDB:3BU8, PDB:3BQO, PDB:1H6O, PDB:1h6p, PDB:3K6G]